# Navacaprant (USAN/INN)
KEGG drug D12869

## Properties
- Formula: C25H32FN5O2
- Exact mass: 453.2540
- Mol weight: 453.55

## Efficacy
- Antidepressant, Opioid receptor antagonist

## Targets
- OPRK1

## Pathways of the targets
- Neuroactive ligand-receptor interaction (hsa04080)

## Class
- Analgesic
- DG01586  Opioid receptor antagonist

## Classification
- Drug groups > Analgesic > DG01586  Opioid receptor antagonist > DG03305  Navacaprant
- Target-based classification of drugs > G Protein-coupled receptors > Rhodopsin family > Opioid > OPRK1

## Comment
- Treatment of major depressive disorder
- Chemical structure group: DG03305

## Cross-references
- PubChem: 497621282
